A pathway in Saccharomyces cerevisiae.

Interactions:
- (PRPP, ATP) -> Phosphoribosyl-ATP + pyrophosphate (catalysed by HIS1)
- Phosphoribosyl-ATP + H₂O -> Phosphoribosyl-AMP + pyrophosphate (catalysed by HIS4)
- Phosphoribosyl-AMP -> Phosphoribosylformimino-AICAR-Phosphate (also taking part, side not shown in the drawing: H₂O; catalysed by HIS4)
- Phosphoribosylformimino-AICAR-Phosphate -> Phosphoribulosylformimino-AICAR-P (catalysed by HIS6)
- Phosphoribulosylformimino-AICAR-P + L-glutamine -> D-erythro-imidazole-glycerol-phosphate + L-glutamate + AICAR (catalysed by HIS7)
- D-erythro-imidazole-glycerol-phosphate -> imidazole acetol-phosphate + H₂O (catalysed by HIS3)
- imidazole acetol-phosphate + L-glutamate -> L-histidinol phosphate + 2-oxoglutarate (catalysed by HIS5)
- L-histidinol phosphate + H₂O -> Histidinol + phosphate (catalysed by HIS2)
- Histidinol + NAD -> Histidinal + (NADH, H⁺) (catalysed by HIS4)
- Histidinal + (H₂O, NAD) -> L-histidine + (NADH, H⁺) (catalysed by HIS4)

Genes and proteins (7): HIS2, HIS1, HIS4, HIS3, HIS7, HIS6, HIS5

Metabolites: D-erythro-imidazole-glycerol-phosphate, L-glutamate, pyrophosphate, Histidinol, NADH, L-histidinol phosphate, phosphate, PRPP, L-glutamine, Phosphoribosylformimino-AICAR-Phosphate, imidazole acetol-phosphate, Phosphoribosyl-ATP, L-histidine, Phosphoribulosylformimino-AICAR-P, ATP, AICAR, H₂O, Histidinal, H⁺, 2-oxoglutarate, NAD, Phosphoribosyl-AMP

Pathway name: Histidine biosynthesis
Saccharomyces cerevisiae pathway, WikiPathways WP514
Classified as: histidine biosynthetic pathway; classic metabolic pathway

Histidine is synthesized from phosphoribosyl pyrophosphate (PRPP), which is produced in the pentose phosphate pathway. The first step in the pathway is the condensation of PRPP and ATP by ATP-phosphoribosyl transferase (HIS1). HIS4 then hydrolyzes phosphoribosyl-ATP, which produces phosphoribosyl-AMP (PRAMP). Next, HIS4 catalyzes the formation of phosphoribosylformiminoAICAR-phosphate, which is converted to phosphoribulosylformimino-AICAR-P by the HIS6 gene product. HIS7 splits phosphoribulosylformimino-AICAR-P to form d-erythro-imidazole-glycerol-phosphate. HIS3 forms imidazole acetol-phosphate releasing water. HIS5 then makes l-histidinol-phosphate, which is hydrolyzed by HIS2 making histidinol. HIS4 catalyzes the oxidation of l-histidinol to form l-histidinal. In the last step, l-histidinal is converted to l-histidine.

Description adapted from Wikipedia.

References:
- Rébora K et al. (2005) Revisiting purine-histidine cross-pathway regulation in Saccharomyces cerevisiae: a central role for a small molecule. Genetics. PMID 15744050
- L-histidine biosynthesis YeastPathways. URL https://pathway.yeastgenome.org/YEAST/NEW-IMAGE?type=PATHWAY&object=HISTSYN-PWY
- Denis V et al. (1998) Role of the myb-like protein bas1p in Saccharomyces cerevisiae: a proteome analysis. Mol Microbiol. PMID 9822821
- Alifano P et al. (1996) Histidine biosynthetic pathway and genes: structure, regulation, and evolution. Microbiol Rev. PMID 8852895